Reactions and enzymes of one metabolic pathway
- alanine dehydrogenase (EC 1.4.1.1) [Bacillus subtilis subsp. subtilis str. 168 ald]; glutamate synthase (NADH) (EC 1.4.1.14) [Saccharomyces cerevisiae S288C GLT1; Arabidopsis thaliana GLT1]; glutamate dehydrogenase (EC 1.4.1.2) [Saccharomyces cerevisiae S288C GDH2; Bacillus subtilis subsp. subtilis str. 168 rocG, gudB]; aspartate dehydrogenase (EC 1.4.1.21); secondary-alkyl amine dehydrogenase [NAD(P)+] (EC 1.4.1.28); glutamate dehydrogenase [NAD(P)+] (EC 1.4.1.3) [Homo sapiens GLUD1, GLUD2; Mus musculus Glud1; Arabidopsis thaliana GDH1, GDH2, GSH3]; glutamate dehydrogenase (NADP+) (EC 1.4.1.4) [Saccharomyces cerevisiae S288C GDH1, GDH3; Escherichia coli K-12 gdhA]; L-amino-acid dehydrogenase (EC 1.4.1.5): L-glutamate + H2O + NAD+ = 2-oxoglutarate + NH3 + NADH + H+
   note: NADPH (ec 1.4.1.3 and 1.4.1.4, see R00248); natural substrates
   ids: KEGG R00243; MetaCyc GLUTAMATE-DEHYDROGENASE-NADP+-RXN_WOP,GLUTAMATE-DEHYDROGENASE-RXN; SABIO-RK 755; BRENDA BR36868
- glutaconyl-CoA decarboxylase (EC 7.2.4.5): (2E)-4-carboxybut-2-enoyl-CoA + Na+[side 1] = (2E)-but-2-enoyl-CoA + CO2 + Na+[side 2]
   note: natural substrates
   ids: MetaCyc RXN-19739; BRENDA BR48314
-  (EC 4.2.1); (R)-2-hydroxyglutaryl-CoA dehydratase (EC 4.2.1.167): (R)-2-hydroxyglutaryl-CoA = (E)-glutaconyl-CoA + H2O
   note: natural substrates
   ids: KEGG R03937; MetaCyc RXN-1083; BRENDA BR51549
- 2-oxoglutarate reductase (EC 1.1.1.399) [Homo sapiens PHGDH; Saccharomyces cerevisiae S288C SER33, SER3; Escherichia coli K-12 serA; Bacillus subtilis subsp. subtilis str. 168 serA]; phosphoglycerate dehydrogenase (EC 1.1.1.95) [Homo sapiens PHGDH; Mus musculus Phgdh; Saccharomyces cerevisiae S288C SER33, SER3; Escherichia coli K-12 serA; Arabidopsis thaliana PGDH1, PGDH2, PGDH3; Bacillus subtilis subsp. subtilis str. 168 serA]; L-2-hydroxyglutarate dehydrogenase (EC 1.1.99.2) [Homo sapiens L2HGDH; Mus musculus L2hgdh; Arabidopsis thaliana L2HGDH]: (R)-2-hydroxyglutarate + NAD+ = 2-oxoglutarate + NADH + H+
   note: natural substrates
   ids: MetaCyc KETOGLUTREDUCT-RXN; SABIO-RK 15201; BRENDA BR51640
- glutaconate CoA-transferase (EC 2.8.3.12): acetyl-CoA + (R)-2-hydroxyglutarate = acetate + (R)-2-hydroxyglutaryl-1-CoA
   note: natural substrates
   ids: MetaCyc RXN-1082; BRENDA BS360577
- butanoyl-CoA dehydrogenase complex (NAD+, ferredoxin) (EC 1.3.1.109): butanoyl-CoA + 2 NAD+ + 2 reduced ferredoxin [iron-sulfur] cluster = (E)-but-2-enoyl-CoA + 2 NADH + 2 oxidized ferredoxin [iron-sulfur] cluster
   note: natural substrates, generic, protein
   ids: MetaCyc RXN-16834; BRENDA BR53263
- propionate CoA-transferase (EC 2.8.3.1); 5-hydroxypentanoate CoA-transferase (EC 2.8.3.14); acetate CoA-transferase (EC 2.8.3.8) [Escherichia coli K-12 atoA, atoD, ydiF]; butyrate-acetoacetate CoA-transferase (EC 2.8.3.9): butyryl-CoA + acetate = acetyl-CoA + butanoate
   note: natural substrates
   ids: KEGG R01179; MetaCyc R11-RXN; BRENDA BS358809
Gene names in square brackets are Swiss-Prot proteins with that EC number.

Pathway: L-glutamate degradation XI (reductive Stickland reaction) (MetaCyc pathway; reactions matched in BKMS-react)